Curated chemical-gene interactions, Comparative Toxicogenomics Database
Organism: Homo sapiens

The compound results in increased activity of protein:
- CFTR (PMID 12714375)

Interactions in context:
- the compound promotes the reaction [CFTR protein affects the secretion of Chlorides] (PMID 12714375)

Compound: Phosphodiesterase Inhibitors (MeSH D010726)
